Left side:
- progesterone: CHEBI:17026; formula C21H30O2, charge 0; SMILES CC(=O)[C@H]1CC[C@H]2[C@@H]3CCC4=CC(=O)CC[C@]4(C)[C@H]3CC[C@]12C
- reduced [NADPH--hemoprotein reductase]: GENERIC:11964; reactive part FMNH2 (CHEBI:57618)
- O2 [dioxygen]: CHEBI:15379; formula O2, charge 0; SMILES O=O
Right side:
- 6beta-hydroxyprogesterone [6β-hydroxyprogesterone]: CHEBI:62117; formula C21H30O3, charge 0; SMILES CC(=O)[C@H]1CC[C@H]2[C@@H]3C[C@@H](O)C4=CC(=O)CC[C@]4(C)[C@H]3CC[C@]12C
- oxidized [NADPH--hemoprotein reductase]: GENERIC:11965; reactive part FMN (CHEBI:58210)
- H2O [water]: CHEBI:15377; formula H2O, charge 0; SMILES O
- H(+) [hydron]: CHEBI:15378; formula H, charge 1; SMILES [H+]
Reaction SMILES (left to right): [H][C@@]12CCC3=CC(=O)CC[C@]3(C)[C@@]1([H])CC[C@]1(C)[C@@H](C(C)=O)CC[C@@]21[H].CC1=C(C)C=C2C(=C1)NC1=C(NC(=O)NC1=O)N2C[C@H](O)[C@H](O)[C@H](O)COP(=O)([O-])[O-].O=O>>[H][C@@]12C[C@@H](O)C3=CC(=O)CC[C@]3(C)[C@@]1([H])CC[C@]1(C)[C@@H](C(C)=O)CC[C@@]21[H].CC1=C(C)C=C2C(=C1)/N=C1/C(=O)[N-]C(=O)N=C1N2C[C@H](O)[C@H](O)[C@H](O)COP(=O)([O-])[O-].[H]O[H].[H+]
Status: approved, chemically balanced.

Enzymes curated in Swiss-Prot (5 proteins, 3 organisms):
- Homo sapiens (Human): CYP3A4, Cytochrome P450 3A4 (P08684; physiological direction left-to-right; experimental; PMID:2732228); CYP3A5, Cytochrome P450 3A5 (P20815; physiological direction left-to-right; experimental; PMID:2732228); CYP1B1, Cytochrome P450 1B1 (Q16678; physiological direction left-to-right; experimental; PMID:10426814)
- Mus musculus (Mouse): Cyp1b1, Cytochrome P450 1B1 (Q64429; physiological direction left-to-right; by similarity)
- Rattus norvegicus (Rat): Cyp1b1, Cytochrome P450 1B1 (Q64678; physiological direction left-to-right; by similarity)

Literature: PMID:1898086, PMID:10426814, PMID:9328296, PMID:2732228

These participants make up RHEA:47252: progesterone + reduced [NADPH--hemoprotein reductase] + O2 = 6beta-hydroxyprogesterone + oxidized [NADPH--hemoprotein reductase] + H2O + H(+)
